Caption: Stoichiometries of three alternative routes for glucose catabolism. The ED pathway only (A), the combination of ED pathway and CBB cycle with the net flux from glyceraldehyde-3-P to 3-P-glycerate of zero (B), and the CBB cycle only (C) are shown.
Paper: Network Identification and Flux Quantification of Glucose Metabolism in Rhodobacter sphaeroides under Photoheterotrophic H2-Producing Conditions. Yongzhen Tao, et al. J Bacteriol. 2012 Jan;194(2):274-283. PMC3256653, F5
Pathway figure: Stoichiometries of three alternative routes for glucose catabolism
